A biosynthetic gene cluster
Organism: Escovopsis weberi (NCBI taxon 150374)
Biosynthetic class: terpene
Locus: BK010418.1
Annotation: completeness unknown, quality questionable.

Genes, in cluster order
- JanM (DAB41644.1; 390 aa, - strand): FAD-dependent monooxygenase. predicted role: other
- JanC (DAB41645.1; 305 aa, + strand): prenyl transferase. predicted role: biosynthetic; domains fung_ggpps2
- JanQ (DAB41646.1; 534 aa, - strand): cytochrome P450 monooxygenase. predicted role: biosynthetic, additional; domains p450
- JanP (DAB41647.1; 495 aa, + strand): cytochrome P450 monooxygenase. predicted role: biosynthetic, additional; domains p450
- JanD (DAB41648.1; 413 aa, + strand): aromatic prenyl transferase. predicted role: biosynthetic; domains dmat
- DAB41649.1 (236 aa, - strand): endoglucanase-1

References: PMID 29880868

This cluster makes shearinine D (MIBiG BGC0001777).

Compounds
- shearinine D: C37H45NO6, 599.3247 Da; SMILES [H][C@]12CC3=C(NC4=CC5=C(C=C34)[C@@H](O)[C@@]3([H])C5=CC(C)(C)OC3(C)C)[C@]1(C)[C@@]1(C)CC[C@@]34O[C@@]([H])(C(=O)C=C3[C@]1(O)CC2)C(C)(C)O4